Pathway figure: Overview of the relative changes in androgen pathway steroids in vitro following incubation with four different precursors
Paper: Characterization of Precursor-Dependent Steroidogenesis in Human Prostate Cancer Models. Subrata Deb, et al. Cancers (Basel). 2018 Oct;10(10):343. PMC6210088, F4

Caption: Overview of the relative changes in androgen pathway steroids in vitro following incubation with four different precursors. Panels A–D are from LNCaP cell pellet extracts after treatment with 2 μg/mL pregnenolone, 17-OH-pregnenolone, progesterone, and 17-OH-progesterone, respectively, for 48 h. Panels E–H are from 22Rv1 cell pellets with the same treatment and order as for LNCaP cells above. Panels I and J highlight incubations of 2 μg/mL progesterone and 17-OH-pregnenolone with human prostate homogenate for 60 min. Long dashed green arrows indicate increase, short dashed red arrows indicate decrease.
